Organism: Salmonella schwarzengrund (strain CVM19633)

Sub-pathway: protoheme from protoporphyrin-IX
Step 1 of 1: Ferrochelatase, gene hemH (SeSA_A0551), UniProt B4TMG7, EC 4.98.1.1
  heme b + 2 H(+) = protoporphyrin IX + Fe(2+) [RHEA:22584]
  Location: Cytoplasm
  Function: Catalyzes the ferrous insertion into protoporphyrin IX.
  Evidence for the pathway: by sequence model

Pathway: protoheme biosynthesis (porphyrin-containing compound metabolism) in Salmonella schwarzengrund (strain CVM19633).
